Enzyme: long-chain acyl-[acyl-carrier-protein] reductase
EC 1.2.1.80
Class: Oxidoreductases > Acting on the aldehyde or oxo group of donors > With NAD+ or NADP+ as acceptor
Systematic name: long-chain-aldehyde:NAD(P)+ oxidoreductase (acyl-[acyl-carrier protein]-forming)
Also called: long-chain acyl-[acp] reductase; fatty acyl-[acyl-carrier-protein] reductase; acyl-[acp] reductase

[Reaction]
* a long-chain aldehyde + an [acyl-carrier protein] + NAD(P)+ = a long-chain acyl-[acyl-carrier protein] + NAD(P)H + H+

[Reactions in KEGG]
* Long-chain aldehyde + Acyl-carrier protein + NAD+ <=> Long-chain acyl-[acyl-carrier protein] + NADH + H+ (R09484)
* Long-chain aldehyde + Acyl-carrier protein + NADP+ <=> Long-chain acyl-[acyl-carrier protein] + NADPH + H+ (R09485)

[Substrates]
* long-chain aldehyde; [acyl-carrier protein]; NAD+; NADP+

[Products]
* long-chain acyl-[acyl-carrier protein]; NADH; NADPH; H+

[Comment]
* Catalyses the reaction in the opposite direction. This enzyme, purified from the cyanobacterium Synechococcus elongatus PCC 7942, catalyses the NAD(P)H-dependent reduction of an activated fatty acid (acyl-[acp]) to the corresponding aldehyde. Together with EC 4.1.99.5, octadecanal decarbonylase, it is involved in alkane biosynthesis. The natural substrates of the enzyme are C16 and C18 activated fatty acids. Requires Mg2+.

[Orthologs]
* fatty aldehyde-generating acyl-ACP reductase (K14330)

[History]
* EC 1.2.1.80 created 2011

[References]
* Schirmer A et al. Microbial biosynthesis of alkanes. Science 329:559-62 (2010) PMID:20671186
